A biochemical reaction

Equation
Limonin + H2O <=> Limonoate A-ring-lactone

Compounds
* H2O (C00001, H2O)
* Limonin (C03514, C26H30O8)
* Limonoate A-ring-lactone (C16718, C26H32O9)

Substrate-product pairs
* Limonin / Limonoate A-ring-lactone (RC02135)

Name of this reaction: limonin-D-ring-lactone lactonohydrolase
KEGG reaction R08462

Enzymes
* limonin-D-ring-lactonase (EC 3.1.1.36)
